MNXR201814: reaction in the MetaNetX namespace

Reaction: diphosphate (MNXM11) + butyrolactone I (MNXM1377567) = dimethylallyl diphosphate (MNXM132) + butyrolactone II (MNXM1377565)
Mass and charge balanced.
Compounds:
- diphosphate (MNXM11; chebi:33019), HO7P2, charge -3, SMILES [H]OP(=O)([O-])OP(=O)([O-])[O-]
- butyrolactone I (MNXM1377567; chebi:191397), C24H24O7, charge 0, SMILES COC(=O)[C@@]1(CC2=CC=C(O)C(CC=C(C)C)=C2)OC(=O)C(O)=C1C1=CC=C(O)C=C1
- dimethylallyl diphosphate (MNXM132; chebi:57623), C5H9O7P2, charge -3, SMILES CC(C)=CCOP(=O)([O-])OP(=O)([O-])[O-]
- butyrolactone II (MNXM1377565; chebi:191395), C19H16O7, charge 0, SMILES COC(=O)[C@@]1(CC2=CC=C(O)C=C2)OC(=O)C(O)=C1C1=CC=C(O)C=C1

The same reaction in each source database:
- Rhea 72903: butyrolactone II + dimethylallyl diphosphate = butyrolactone I + diphosphate
